SLC2A3
Type: protein
Organism: Homo sapiens
Identifier: P11169
Protein name: Solute carrier family 2, facilitated glucose transporter member 3

Curated causal relations that act on it:
HIF-1 complex (complex: ARNT, HIF1A) increases the expression of SLC2A3 by transcriptional regulation.
  Evidence (PMID 27692180; Homo sapiens): HIF-1 promotes glycolysis by transcriptionally upregulating GLUT1, GLUT3, HK1, and HK2. HIF-1 also suppresses oxidative phosphorylation by the upregulation of gene expression of BNIP3, BNIP3L, LDHA, and PDK1. In addition, HIF-1 can inhibit apoptosis by suppressing the expression of BID.

HMGA1 (High mobility group protein HMG-I/HMG-Y) increases the expression of SLC2A3 by transcriptional regulation (indirect).
  Evidence (PMID 22706202; Homo sapiens): CAV1 was shown to stimulate GLUT3 transcription via an HMGA1-binding site within the GLUT3 promoter. HMGA1 was found to interact with and activate the GLUT3 promoter and CAV1 increased the HMGA1 activity by enhancing its nuclear localization.